# GTP cyclohydrolase-2 (ribA, b1277, UniProt P0A7I7); also called GTP cyclohydrolase II

Organism: Escherichia coli K-12 MG1655
EC: 3.5.4.25
Location: Cytoplasmic
General function: Involved in GTP cyclohydrolase II activity
Specific function: Catalyzes the conversion of GTP to 2,5-diamino-6- ribosylamino-4(3H)-pyrimidinone 5'-phosphate (DARP), formate and pyrophosphate

## Metabolites
2,5-Diamino-6-hydroxy-4-(5-phosphoribosylamino)pyrimidine; Formic acid; Guanosine triphosphate; Hydrogen ion; Pyrophosphate; Water

## Gene Ontology
Function: catalytic activity; cyclohydrolase activity; GTP cyclohydrolase activity; GTP cyclohydrolase II activity; hydrolase activity; hydrolase activity, acting on carbon-nitrogen (but not peptide) bonds; hydrolase activity, acting on carbon-nitrogen (but not peptide) bonds, in cyclic amidines
Process: metabolic process; nitrogen compound metabolic process; riboflavin biosynthetic process; riboflavin metabolic process

## References
PMID 9097039, PMID 9278503, PMID 235552, PMID 16738553, PMID 12392559, PMID 1541275, PMID 16115872, PMID 8320220, PMID 11301327